Reaction: Hexacosanoyl-CoA (MNXM1093160) + NADH (MNXM10) + acetyl-CoA (MNXM1104266) + FADH2 (MNXM1105762) = octanoyl-CoA (MNXM1093479) + FAD (MNXM1364149) + CoA (MNXM727276) + NAD(+) (MNXM8)
Not balanced or not checked.

The same reaction in each source database:
- BiGG: Acetyl-CoA + Flavin adenine dinucleotide reduced + Nicotinamide adenine dinucleotide - reduced + Hexacosanoyl-CoA = Coenzyme A + Flavin adenine dinucleotide oxidized + Nicotinamide adenine dinucleotide + Octanoyl-CoA (n-C8:0CoA)

Names: FAD 11

Source identifiers: BiGG FAD_11
MetaNetX MNXR157286
